Map of DEGs in Oncopig STS cell lines and their functions within the TP53 signaling pathway
Oncopig Soft-Tissue Sarcomas Recapitulate Key Transcriptional Features of Human Sarcomas. Kyle M. Schachtschneider, et al. Sci Rep. 2017;7:2624. PMC5453942, F4

Map of DEGs in Oncopig STS cell lines and their functions within the TP53 signaling pathway. Adopted from the KEGG hsa04115 p53 signaling pathway. Green ovals represent genes with elevated expression, red ovals represent genes with reduced expression, and grey ovals represent genes with no expression change in Oncopig STS cell lines compared to controls. Black bars represent inhibition, black arrows represent activation, and blue arrows represent indirect effects.

Automatic matches of the figure's words to Homo sapiens gene names (unchecked): CDKN2A, MDM2, TP53, CCND1, CDKN1A, CDK6, PTEN, MTOR, IGF1, CCNB1, SFN, CCNB2, STEAP3, CCNB3, GADD45G, GTSE1, IGFBP3, PMAIP1, PERP, SESN1, CASP3
Automatic matches of the figure's words to Mus musculus gene names (unchecked): Cdkn2a, Mdm2, Ccnd1, Cdkn1a, Cdk6, Pten, Mtor, Ccnb1, Sfn, Ccnb2, Steap3, Ccnb3, Gadd45g, Gtse1, Igfbp3, Pmaip1, Perp, Sesn1, Casp3
